EC 2.3.3.21: (R)-citramalate synthase (BRENDA) (part 2 of 3)
Reaction: acetyl-CoA + pyruvate + H2O = CoA + (2R)-2-hydroxy-2-methylbutanedioate

kcat:
- 0.005 s-1 for 2-oxobutyrate (Y144L mutant); Leptospira interrogans [Ma 2008]
- 0.005 s-1 for glyoxylate (Y144L mutant); Leptospira interrogans [Ma 2008]
- 0.014 s-1 for 2-oxobutyrate (L81V mutant); Leptospira interrogans [Ma 2008]
- 0.017 s-1 for acetyl-CoA (Y144L mutant); Leptospira interrogans [Ma 2008]
- 0.017 s-1 for acetyl-CoA (mutant Y144L, kinetic data for the substrate-binding site of LiCMS); Leptospira interrogans [Ma 2008]
- 0.018 s-1 for 2-oxoisovalerate (L81A mutant); Leptospira interrogans [Ma 2008]
- 0.023 s-1 for 2-oxoisovalerate (Y144L mutant); Leptospira interrogans [Ma 2008]
- 0.03 s-1 for 2-oxobutyrate (L104V mutant); Leptospira interrogans [Ma 2008]
- 0.03 s-1 for 2-oxoisovalerate (L104V mutant); Leptospira interrogans [Ma 2008]
- 0.03 s-1 for glyoxylate (Y144V mutant); Leptospira interrogans [Ma 2008]
- 0.05 s-1 for 2-oxobutyrate (L81A mutant); Leptospira interrogans [Ma 2008]
- 0.062 s-1 for 2-oxoisovalerate (Y144V mutant); Leptospira interrogans [Ma 2008]
- 0.09 s-1 for 2-oxobutyrate (wild type LiCMS); Leptospira interrogans [Ma 2008]
- 0.09 s-1 for 2-oxobutyrate (wild-type); Leptospira interrogans [Ma 2008]
- 0.12 s-1 for pyruvate (Y144L mutant); Leptospira interrogans [Ma 2008]
- 0.12 s-1 for pyruvate (mutant Y144L, kinetic data for the substrate-binding site of LiCMS); Leptospira interrogans [Ma 2008]
- 0.19 s-1 for glyoxylate (L81A mutant); Leptospira interrogans [Ma 2008]
- 0.21 s-1 for glyoxylate (L81V mutant); Leptospira interrogans [Ma 2008]
- 0.32 s-1 for pyruvate (D304A mutant); Leptospira interrogans [Ma 2008]
- 0.32 s-1 for pyruvate (mutant D304A, kinetic data for the C-terminal region of LiCMS); Leptospira interrogans [Ma 2008]
- 0.36 s-1 for acetyl-CoA (wild-type); Methanocaldococcus jannaschii [Atsumi 2008]
- 0.36 s-1 for pyruvate (wild type enzyme); Methanocaldococcus jannaschii [Atsumi 2008]
- 0.36 s-1 for pyruvate (wild-type); Methanocaldococcus jannaschii [Atsumi 2008]
- 0.4 s-1 for pyruvate (LiCMSN mutant); Leptospira interrogans [Ma 2008]
- 0.4 s-1 for pyruvate (LiCMSN, N-terminal domain of LiCMS); Leptospira interrogans [Ma 2008]
- 0.4 s-1 for pyruvate (LiCMSN, kinetic data for the catalytic reaction of the active site of LiCMS); Leptospira interrogans [Ma 2008]
- 0.51 s-1 for glyoxylate (wild type LiCMS); Leptospira interrogans [Ma 2008]
- 0.51 s-1 for glyoxylate (wild-type); Leptospira interrogans [Ma 2008]
- 0.58 s-1 for pyruvate (L81A mutant); Leptospira interrogans [Ma 2008]
- 0.58 s-1 for pyruvate (mutant L81A, kinetic data for the substrate-binding site of LiCMS); Leptospira interrogans [Ma 2008]
- 0.6 s-1 for acetyl-CoA (Y144V mutant); Leptospira interrogans [Ma 2008]
- 0.6 s-1 for acetyl-CoA (Y454A 0.6 mM pyruvate, 0.8 mM MnCl2, 50 mM KCl, 15 nM enzyme, 0.1 M HEPES, pH 7.7); Leptospira interrogans [Zhang 2009]
- 0.6 s-1 for acetyl-CoA (mutant Y144V, kinetic data for the substrate-binding site of LiCMS); Leptospira interrogans [Ma 2008]
- 0.6 s-1 for acetyl-CoA (mutant Y454A, in the presence of 0.8 mM MnCl2, 50 mM KCl, 15 nM CMS, in a total volume of 50 microL using 0.1 M Hepes, pH 7.7); Leptospira interrogans [Zhang 2009]
- 0.6 s-1 for glyoxylate (L104V mutant); Leptospira interrogans [Ma 2008]
- 0.62 s-1 for 2-oxobutyrate (Y144V mutant); Leptospira interrogans [Ma 2008]
- 0.62 s-1 for acetyl-CoA (D304A mutant); Leptospira interrogans [Ma 2008]
- 0.62 s-1 for acetyl-CoA (mutant D304A, kinetic data for the C-terminal region of LiCMS); Leptospira interrogans [Ma 2008]
- 0.7 s-1 for acetyl-CoA (I458A 0.6 mM pyruvate, 0.8 mM MnCl2, 50 mM KCl, 15 nM enzyme, 0.1 M HEPES, pH 7.7); Leptospira interrogans [Zhang 2009]
- 0.7 s-1 for acetyl-CoA (L81A mutant); Leptospira interrogans [Ma 2008]
- 0.7 s-1 for acetyl-CoA (mutant I458A, in the presence of 0.8 mM MnCl2, 50 mM KCl, 15 nM CMS, in a total volume of 50 microL using 0.1 M Hepes, pH 7.7); Leptospira interrogans [Zhang 2009]
- 0.7 s-1 for acetyl-CoA (mutant L81A, kinetic data for the substrate-binding site of LiCMS); Leptospira interrogans [Ma 2008]
- 0.84 s-1 for acetyl-CoA (I47V/E114V/H126Q/T204A/L238S mutant); Methanocaldococcus jannaschii [Atsumi 2008]
- 0.84 s-1 for pyruvate (I47V/E114V/H126Q/T204A/L238S mutant); Methanocaldococcus jannaschii [Atsumi 2008]
- 0.84 s-1 for pyruvate (mutant CimA3.7); Methanocaldococcus jannaschii [Atsumi 2008]
- 0.9 s-1 for pyruvate (L81V mutant); Leptospira interrogans [Ma 2008]
- 0.9 s-1 for pyruvate (mutant L81V, kinetic data for the substrate-binding site of LiCMS); Leptospira interrogans [Ma 2008]
- 1.1 s-1 for acetyl-CoA (L81V mutant); Leptospira interrogans [Ma 2008]
- 1.1 s-1 for acetyl-CoA (LiCMSN mutant); Leptospira interrogans [Ma 2008]
- 1.1 s-1 for acetyl-CoA (LiCMSN, N-terminal domain of LiCMS); Leptospira interrogans [Ma 2008]
- 1.1 s-1 for acetyl-CoA (LiCMSN, kinetic data for the catalytic reaction of the active site of LiCMS); Leptospira interrogans [Ma 2008]
- 1.1 s-1 for acetyl-CoA (mutant L81V, kinetic data for the substrate-binding site of LiCMS); Leptospira interrogans [Ma 2008]
- 1.7 s-1 for acetyl-CoA (L311A mutant); Leptospira interrogans [Ma 2008]
- 1.7 s-1 for acetyl-CoA (mutant L311A, kinetic data for the C-terminal region of LiCMS); Leptospira interrogans [Ma 2008]
- 1.7 s-1 for pyruvate (L311A mutant); Leptospira interrogans [Ma 2008]
- 1.7 s-1 for pyruvate (Y144V mutant); Leptospira interrogans [Ma 2008]
- 1.7 s-1 for pyruvate (mutant L311A, kinetic data for the C-terminal region of LiCMS); Leptospira interrogans [Ma 2008]
- 1.7 s-1 for pyruvate (mutant Y144V, kinetic data for the substrate-binding site of LiCMS); Leptospira interrogans [Ma 2008]
- 1.9 s-1 for pyruvate (D17N mutant); Leptospira interrogans [Ma 2008]
- 1.9 s-1 for pyruvate (mutant D17N, kinetic data for the catalytic reaction of the active site of LiCMS); Leptospira interrogans [Ma 2008]
- 10.3 s-1 for acetyl-CoA (wild type LiCMS); Leptospira interrogans [Ma 2008]
- 10.3 s-1 for acetyl-CoA (wild type, kinetic data for the C-terminal region of LiCMS); Leptospira interrogans [Ma 2008]
- 10.3 s-1 for acetyl-CoA (wild type, kinetic data for the catalytic reaction of the active site of LiCMS); Leptospira interrogans [Ma 2008]
- 10.3 s-1 for acetyl-CoA (wild type, kinetic data for the substrate-binding site of LiCMS); Leptospira interrogans [Ma 2008]
- 10.3 s-1 for acetyl-CoA (wild-type); Leptospira interrogans [Ma 2008]
- 10.3 s-1 for acetyl-CoA (wild-type, 0.6 mM pyruvate, 0.8 mM MnCl2, 50 mM KCl, 15 nM enzyme, 0.1 M HEPES, pH 7.7); Leptospira interrogans [Zhang 2009]
- 10.3 s-1 for acetyl-CoA (wild-type, in the presence of 0.8 mM MnCl2, 50 mM KCl, 15 nM CMS, in a total volume of 50 microL using 0.1 M Hepes, pH 7.7); Leptospira interrogans [Zhang 2009]
- 10.6 s-1 for acetyl-CoA (wild-type, 20 microM isoleucine, 0.6 mM pyruvate, 0.8 mM MnCl2, 50 mM KCl, 15 nM enzyme, 0.1 M HEPES, pH 7.7); Leptospira interrogans [Zhang 2009]
- 10.6 s-1 for acetyl-CoA (wild-type, in the presence of 0.02 mM isoleucine 0.8 mM MnCl2, 50 mM KCl, 15 nM CMS, in a total volume of 50 microL using 0.1 M Hepes, pH 7.7); Leptospira interrogans [Zhang 2009]
- 11.1 s-1 for acetyl-CoA (wild-type, 60 microM isoleucine, 0.6 mM pyruvate, 0.8 mM MnCl2, 50 mM KCl, 15 nM enzyme, 0.1 M HEPES, pH 7.7); Leptospira interrogans [Zhang 2009]
- 11.1 s-1 for acetyl-CoA (wild-type, in the presence of 0.06 mM isoleucine, 0.8 mM MnCl2, 50 mM KCl, 15 nM CMS, in a total volume of 50 microL using 0.1 M Hepes, pH 7.7); Leptospira interrogans [Zhang 2009]
- 2 s-1 for acetyl-CoA (D431A 0.6 mM pyruvate, 0.8 mM MnCl2, 50 mM KCl, 15 nM enzyme, 0.1 M HEPES, pH 7.7); Leptospira interrogans [Zhang 2009]
- 2 s-1 for acetyl-CoA (mutant D431A, in the presence of 0.8 mM MnCl2, 50 mM KCl, 15 nM CMS, in a total volume of 50 microL using 0.1 M Hepes, pH 7.7); Leptospira interrogans [Zhang 2009]
- 2.1 s-1 for acetyl-CoA (E146D mutant); Leptospira interrogans [Ma 2008]
- 2.1 s-1 for acetyl-CoA (mutant E146D, kinetic data for the catalytic reaction of the active site of LiCMS); Leptospira interrogans [Ma 2008]
- 2.4 s-1 for acetyl-CoA (E146Q mutant); Leptospira interrogans [Ma 2008]
- 2.4 s-1 for acetyl-CoA (L451V 0.6 mM pyruvate, 0.8 mM MnCl2, 50 mM KCl, 15 nM enzyme, 0.1 M HEPES, pH 7.7); Leptospira interrogans [Zhang 2009]
- 2.4 s-1 for acetyl-CoA (T464A 0.6 mM pyruvate, 0.8 mM MnCl2, 50 mM KCl, 15 nM enzyme, 0.1 M HEPES, pH 7.7); Leptospira interrogans [Zhang 2009]
- 2.4 s-1 for acetyl-CoA (mutant E146Q, kinetic data for the catalytic reaction of the active site of LiCMS); Leptospira interrogans [Ma 2008]
- 2.4 s-1 for acetyl-CoA (mutant L451V, in the presence of 0.8 mM MnCl2, 50 mM KCl, 15 nM CMS, in a total volume of 50 microL using 0.1 M Hepes, pH 7.7); Leptospira interrogans [Zhang 2009]
- 2.4 s-1 for acetyl-CoA (mutant T464A, in the presence of 0.8 mM MnCl2, 50 mM KCl, 15 nM CMS, in a total volume of 50 microL using 0.1 M Hepes, pH 7.7); Leptospira interrogans [Zhang 2009]
- 2.41 s-1 for pyruvate; Leptospira interrogans [Xu 2004]
- 2.41 s-1 for pyruvate (recombinant enzyme, pH 8.0, 37°C); Leptospira interrogans [Xu 2004]
- 2.7 s-1 for pyruvate (L104V mutant); Leptospira interrogans [Ma 2008]
- 2.7 s-1 for pyruvate (mutant L104V, kinetic data for the substrate-binding site of LiCMS); Leptospira interrogans [Ma 2008]
- 2.9 s-1 for pyruvate (D17A mutant); Leptospira interrogans [Ma 2008]
- 2.9 s-1 for pyruvate (mutant D17A, kinetic data for the catalytic reaction of the active site of LiCMS); Leptospira interrogans [Ma 2008]
- 3.7 s-1 for acetyl-CoA (Q495A 0.6 mM pyruvate, 0.8 mM MnCl2, 50 mM KCl, 15 nM enzyme, 0.1 M HEPES, pH 7.7); Leptospira interrogans [Zhang 2009]
- 3.7 s-1 for acetyl-CoA (mutant Q495A, in the presence of 0.8 mM MnCl2, 50 mM KCl, 15 nM CMS, in a total volume of 50 microL using 0.1 M Hepes, pH 7.7); Leptospira interrogans [Zhang 2009]
- 3.8 s-1 for pyruvate (N310A mutant); Leptospira interrogans [Ma 2008]
- 3.8 s-1 for pyruvate (mutant N310A, kinetic data for the C-terminal region of LiCMS); Leptospira interrogans [Ma 2008]
- 3.9 s-1 for acetyl-CoA (L104V mutant); Leptospira interrogans [Ma 2008]
- 3.9 s-1 for acetyl-CoA (mutant L104V, kinetic data for the substrate-binding site of LiCMS); Leptospira interrogans [Ma 2008]
- 4 s-1 for acetyl-CoA (P493A 0.6 mM pyruvate, 0.8 mM MnCl2, 50 mM KCl, 15 nM enzyme, 0.1 M HEPES, pH 7.7); Leptospira interrogans [Zhang 2009]
- 4 s-1 for acetyl-CoA (mutant P493A, in the presence of 0.8 mM MnCl2, 50 mM KCl, 15 nM CMS, in a total volume of 50 microL using 0.1 M Hepes, pH 7.7); Leptospira interrogans [Zhang 2009]
- 4.5 s-1 for acetyl-CoA (Y430L 0.6 mM pyruvate, 0.8 mM MnCl2, 50 mM KCl, 15 nM enzyme, 0.1 M HEPES, pH 7.7); Leptospira interrogans [Zhang 2009]
- 4.5 s-1 for acetyl-CoA (mutant Y430L, in the presence of 0.8 mM MnCl2, 50 mM KCl, 15 nM CMS, in a total volume of 50 microL using 0.1 M Hepes, pH 7.7); Leptospira interrogans [Zhang 2009]
- 4.9 s-1 for pyruvate (T179A mutant); Leptospira interrogans [Ma 2008]
- 4.9 s-1 for pyruvate (mutant T179A, kinetic data for the catalytic reaction of the active site of LiCMS); Leptospira interrogans [Ma 2008]
- 5 s-1 for acetyl-CoA (V468A 0.6 mM pyruvate, 0.8 mM MnCl2, 50 mM KCl, 15 nM enzyme, 0.1 M HEPES, pH 7.7); Leptospira interrogans [Zhang 2009]
- 5 s-1 for acetyl-CoA (mutant V468A, in the presence of 0.8 mM MnCl2, 50 mM KCl, 15 nM CMS, in a total volume of 50 microL using 0.1 M Hepes, pH 7.7); Leptospira interrogans [Zhang 2009]
- 5.9 s-1 for acetyl-CoA (N310A mutant); Leptospira interrogans [Ma 2008]
- 5.9 s-1 for acetyl-CoA (mutant N310A, kinetic data for the C-terminal region of LiCMS); Leptospira interrogans [Ma 2008]
- 8.5 s-1 for acetyl-CoA (F83A mutant); Leptospira interrogans [Ma 2008]
- 8.5 s-1 for acetyl-CoA (R16K/R16Q mutant); Leptospira interrogans [Ma 2008]
- 8.5 s-1 for acetyl-CoA (mutant F83A, kinetic data for the catalytic reaction of the active site of LiCMS); Leptospira interrogans [Ma 2008]
- 9.1 s-1 for acetyl-CoA (H400A/H408A 0.6 mM pyruvate, 0.8 mM MnCl2, 50 mM KCl, 15 nM enzyme, 0.1 M HEPES, pH 7.7); Leptospira interrogans [Zhang 2009]
- 9.1 s-1 for acetyl-CoA (mutant H400A/H408A, in the presence of 0.8 mM MnCl2, 50 mM KCl, 15 nM CMS, in a total volume of 50 microL using 0.1 M Hepes, pH 7.7); Leptospira interrogans [Zhang 2009]
- 9.1 s-1 for pyruvate (wild type LiCMS); Leptospira interrogans [Ma 2008]
- 9.1 s-1 for pyruvate (wild type, kinetic data for the C-terminal region of LiCMS); Leptospira interrogans [Ma 2008]
- 9.1 s-1 for pyruvate (wild type, kinetic data for the substrate-binding site of LiCMS); Leptospira interrogans [Ma 2008]
- 9.1 s-1 for pyruvate (wild-type, 4 mM acetyl CoA, 0.8 mM MnCl2, 50 mM KCl, 15 nM enzyme, 0.1 M HEPES, pH 7.7); Leptospira interrogans [Zhang 2009]
- 9.1 s-1 for pyruvate (wild-type, in the presence of 0.8 mM MnCl2, 50 mM KCl, 15 nM CMS, in a total volume of 50 microL using 0.1 M Hepes, pH 7.7); Leptospira interrogans [Zhang 2009]
- 9.13 s-1 for pyruvate (wild type LiCMS); Leptospira interrogans [Ma 2008]
- 9.13 s-1 for pyruvate (wild type, kinetic data for the catalytic reaction of the active site of LiCMS); Leptospira interrogans [Ma 2008]
- 9.13 s-1 for pyruvate (wild-type); Leptospira interrogans [Ma 2008]
- 9.2 s-1 for pyruvate (wild-type, 1 microM isoleucine, 4 mM acetyl CoA, 0.8 mM MnCl2, 50 mM KCl, 15 nM enzyme, 0.1 M HEPES, pH 7.7); Leptospira interrogans [Zhang 2009]
- 9.2 s-1 for pyruvate (wild-type, in the presence of 0.001 mM isoleucine, 0.8 mM MnCl2, 50 mM KCl, 15 nM CMS, in a total volume of 50 microL using 0.1 M Hepes, pH 7.7); Leptospira interrogans [Zhang 2009]
- 9.3 s-1 for pyruvate (wild-type, 4 microM isoleucine, 4 mM acetyl CoA, 0.8 mM MnCl2, 50 mM KCl, 15 nM enzyme, 0.1 M HEPES, pH 7.7); Leptospira interrogans [Zhang 2009]
- 9.3 s-1 for pyruvate (wild-type, in the presence of 0.004 mM isoleucine, 0.8 mM MnCl2, 50 mM KCl, 15 nM CMS, in a total volume of 50 microL using 0.1 M Hepes, pH 7.7); Leptospira interrogans [Zhang 2009]

kcat/KM:
- 0.74 mM-1 s-1 for acetyl-CoA (mutant Y454A, in the presence of 0.8 mM MnCl2, 50 mM KCl, 15 nM CMS, in a total volume of 50 microL using 0.1 M Hepes, pH 7.7); Leptospira interrogans [Zhang 2009]
- 0.8 mM-1 s-1 for acetyl-CoA (mutant I458A, in the presence of 0.8 mM MnCl2, 50 mM KCl, 15 nM CMS, in a total volume of 50 microL using 0.1 M Hepes, pH 7.7); Leptospira interrogans [Zhang 2009]
- 1.4 mM-1 s-1 for acetyl-CoA (L451V 0.6 mM pyruvate, 0.8 mM MnCl2, 50 mM KCl, 15 nM enzyme, 0.1 M HEPES, pH 7.7); Leptospira interrogans [Zhang 2009]
- 1.4 mM-1 s-1 for acetyl-CoA (mutant L451V, in the presence of 0.8 mM MnCl2, 50 mM KCl, 15 nM CMS, in a total volume of 50 microL using 0.1 M Hepes, pH 7.7); Leptospira interrogans [Zhang 2009]
- 1.5 mM-1 s-1 for pyruvate (wild-type, 4 mM acetyl CoA, 0.8 mM MnCl2, 50 mM KCl, 15 nM enzyme, 0.1 M HEPES, pH 7.7); Leptospira interrogans [Zhang 2009]
- 150 mM-1 s-1 for pyruvate (wild-type, in the presence of 0.8 mM MnCl2, 50 mM KCl, 15 nM CMS, in a total volume of 50 microL using 0.1 M Hepes, pH 7.7); Leptospira interrogans [Zhang 2009]
- 2.6 mM-1 s-1 for acetyl-CoA (wild-type, 60 microM isoleucine, 0.6 mM pyruvate, 0.8 mM MnCl2, 50 mM KCl, 15 nM enzyme, 0.1 M HEPES, pH 7.7); Leptospira interrogans [Zhang 2009]
- 2.6 mM-1 s-1 for acetyl-CoA (wild-type, in the presence of 0.06 mM isoleucine, 0.8 mM MnCl2, 50 mM KCl, 15 nM CMS, in a total volume of 50 microL using 0.1 M Hepes, pH 7.7); Leptospira interrogans [Zhang 2009]
- 3.2 mM-1 s-1 for acetyl-CoA (D431A 0.6 mM pyruvate, 0.8 mM MnCl2, 50 mM KCl, 15 nM enzyme, 0.1 M HEPES, pH 7.7); Leptospira interrogans [Zhang 2009]
- 3.2 mM-1 s-1 for acetyl-CoA (mutant D431A, in the presence of 0.8 mM MnCl2, 50 mM KCl, 15 nM CMS, in a total volume of 50 microL using 0.1 M Hepes, pH 7.7); Leptospira interrogans [Zhang 2009]
- 3.8 mM-1 s-1 for acetyl-CoA (T464A 0.6 mM pyruvate, 0.8 mM MnCl2, 50 mM KCl, 15 nM enzyme, 0.1 M HEPES, pH 7.7); Leptospira interrogans [Zhang 2009]
- 3.8 mM-1 s-1 for acetyl-CoA (mutant T464A, in the presence of 0.8 mM MnCl2, 50 mM KCl, 15 nM CMS, in a total volume of 50 microL using 0.1 M Hepes, pH 7.7); Leptospira interrogans [Zhang 2009]
- 4.1 mM-1 s-1 for acetyl-CoA (Y430L 0.6 mM pyruvate, 0.8 mM MnCl2, 50 mM KCl, 15 nM enzyme, 0.1 M HEPES, pH 7.7); Leptospira interrogans [Zhang 2009]
- 4.1 mM-1 s-1 for acetyl-CoA (mutant Y430L, in the presence of 0.8 mM MnCl2, 50 mM KCl, 15 nM CMS, in a total volume of 50 microL using 0.1 M Hepes, pH 7.7); Leptospira interrogans [Zhang 2009]
- 4.5 mM-1 s-1 for acetyl-CoA (V468A 0.6 mM pyruvate, 0.8 mM MnCl2, 50 mM KCl, 15 nM enzyme, 0.1 M HEPES, pH 7.7); Leptospira interrogans [Zhang 2009]
- 4.5 mM-1 s-1 for acetyl-CoA (mutant V468A, in the presence of 0.8 mM MnCl2, 50 mM KCl, 15 nM CMS, in a total volume of 50 microL using 0.1 M Hepes, pH 7.7); Leptospira interrogans [Zhang 2009]
- 4.6 mM-1 s-1 for acetyl-CoA (wild-type, 20 microM isoleucine, 0.6 mM pyruvate, 0.8 mM MnCl2, 50 mM KCl, 15 nM enzyme, 0.1 M HEPES, pH 7.7); Leptospira interrogans [Zhang 2009]
- 4.6 mM-1 s-1 for acetyl-CoA (wild-type, in the presence of 0.02 mM isoleucine, 0.8 mM MnCl2, 50 mM KCl, 15 nM CMS, in a total volume of 50 microL using 0.1 M Hepes, pH 7.7); Leptospira interrogans [Zhang 2009]
- 5.2 mM-1 s-1 for acetyl-CoA (Q495A 0.6 mM pyruvate, 0.8 mM MnCl2, 50 mM KCl, 15 nM enzyme, 0.1 M HEPES, pH 7.7); Leptospira interrogans [Zhang 2009]
- 5.2 mM-1 s-1 for acetyl-CoA (mutant Q495A, in the presence of 0.8 mM MnCl2, 50 mM KCl, 15 nM CMS, in a total volume of 50 microL using 0.1 M Hepes, pH 7.7); Leptospira interrogans [Zhang 2009]
- 5.2 mM-1 s-1 for pyruvate (wild-type, 4 microM isoleucine, 4 mM acetyl CoA, 0.8 mM MnCl2, 50 mM KCl, 15 nM enzyme, 0.1 M HEPES, pH 7.7); Leptospira interrogans [Zhang 2009]
- 5.4 mM-1 s-1 for acetyl-CoA (P493A 0.6 mM pyruvate, 0.8 mM MnCl2, 50 mM KCl, 15 nM enzyme, 0.1 M HEPES, pH 7.7); Leptospira interrogans [Zhang 2009]
- 5.4 mM-1 s-1 for acetyl-CoA (mutant P493A, in the presence of 0.8 mM MnCl2, 50 mM KCl, 15 nM CMS, in a total volume of 50 microL using 0.1 M Hepes, pH 7.7); Leptospira interrogans [Zhang 2009]
- 5.9 mM-1 s-1 for acetyl-CoA (H400A/H408A 0.6 mM pyruvate, 0.8 mM MnCl2, 50 mM KCl, 15 nM enzyme, 0.1 M HEPES, pH 7.7); Leptospira interrogans [Zhang 2009]
- 5.9 mM-1 s-1 for acetyl-CoA (mutant H400A/H408A, in the presence of 0.8 mM MnCl2, 50 mM KCl, 15 nM CMS, in a total volume of 50 microL using 0.1 M Hepes, pH 7.7); Leptospira interrogans [Zhang 2009]
- 52 mM-1 s-1 for pyruvate (wild-type, in the presence of 0.004 mM isoleucine, 0.8 mM MnCl2, 50 mM KCl, 15 nM CMS, in a total volume of 50 microL using 0.1 M Hepes, pH 7.7); Leptospira interrogans [Zhang 2009]
- 7.4 mM-1 s-1 for acetyl-CoA (Y454A 0.6 mM pyruvate, 0.8 mM MnCl2, 50 mM KCl, 15 nM enzyme, 0.1 M HEPES, pH 7.7); Leptospira interrogans [Zhang 2009]
- 8 mM-1 s-1 for acetyl-CoA (I458A 0.6 mM pyruvate, 0.8 mM MnCl2, 50 mM KCl, 15 nM enzyme, 0.1 M HEPES, pH 7.7); Leptospira interrogans [Zhang 2009]
- 9.2 mM-1 s-1 for acetyl-CoA (wild-type, 0.6 mM pyruvate, 0.8 mM MnCl2, 50 mM KCl, 15 nM enzyme, 0.1 M HEPES, pH 7.7); Leptospira interrogans [Zhang 2009]
- 9.2 mM-1 s-1 for acetyl-CoA (wild-type, in the presence of 0.8 mM MnCl2, 50 mM KCl, 15 nM CMS, in a total volume of 50 microL using 0.1 M Hepes, pH 7.7); Leptospira interrogans [Zhang 2009]
- 9.8 mM-1 s-1 for pyruvate (wild-type, 1 microM isoleucine, 4 mM acetyl CoA, 0.8 mM MnCl2, 50 mM KCl, 15 nM enzyme, 0.1 M HEPES, pH 7.7); Leptospira interrogans [Zhang 2009]
- 98 mM-1 s-1 for pyruvate (wild-type, in the presence of 0.001 mM isoleucine, 0.8 mM MnCl2, 50 mM KCl, 15 nM CMS, in a total volume of 50 microL using 0.1 M Hepes, pH 7.7); Leptospira interrogans [Zhang 2009]

Specific activity:
- specific activity for Zn2+ -0.04 micromol/min/mg and -0.13 micromol/min/mg for Cu2+; Leptospira interrogans [Ma 2008]
- 0.0004 µmol/min/mg (strain DLCR6, cimA::Gmr); Geobacter sulfurreducens [Risso 2008]
- 0.0004 µmol/min/mg (strain DLCR7, tdcB::Knr cimA::Gmr); Geobacter sulfurreducens [Risso 2008]
- 0.0051 µmol/min/mg (strain DLCR5, tdcB::Knr); Geobacter sulfurreducens [Risso 2008]
- 0.0074 µmol/min/mg (strain DL1, wild type); Geobacter sulfurreducens [Risso 2008]
- 0.016 µmol/min/mg (pyruvate consumption measured, Rhodospirillum rubrum cells grown in medium with acetate and NaHCO3); Rhodospirillum rubrum [Berg 2009]
- 0.017 µmol/min/mg (pyruvate consumption measured, Rhodospirillum rubrum cells grown in medium with malate); Rhodospirillum rubrum [Berg 2009]
- 0.027 µmol/min/mg (production of CoA measured at 60°C, pH 7.5); Thermoanaerobacter sp. X514 [Feng 2009]
- 0.032 µmol/min/mg (CoA formation measured, Rhodospirillum rubrum cells grown in medium with malate); Rhodospirillum rubrum [Berg 2009]
- 0.058 µmol/min/mg (CoA formation measured, Rhodospirillum rubrum cells grown in medium with acetate and NaHCO3); Rhodospirillum rubrum [Berg 2009]
- 0.174 µmol/min/mg (crude extract of Escherichia coli recombinantly expressing CimA); Leptospira interrogans [Xu 2004]
- 0.2 µmol/min/mg (in the absence of metal ions); Leptospira interrogans [Ma 2008]
- 0.2 µmol/min/mg (without metals); Leptospira interrogans [Ma 2008]
- 0.4 µmol/min/mg (in the presence of K+); Leptospira interrogans [Ma 2008]
- 0.4 µmol/min/mg (with K+); Leptospira interrogans [Ma 2008]
- 1.1 µmol/min/mg (in the presence of Ni2+); Leptospira interrogans [Ma 2008]
- 1.1 µmol/min/mg (with Ni2+); Leptospira interrogans [Ma 2008]
- 1.2 µmol/min/mg (in the presence of Mg2+); Leptospira interrogans [Ma 2008]
- 1.2 µmol/min/mg (with Mg2+); Leptospira interrogans [Ma 2008]
- 2.2 µmol/min/mg (in the presence of Ca2+); Leptospira interrogans [Ma 2008]
- 2.2 µmol/min/mg (with Ca2+); Leptospira interrogans [Ma 2008]
- 2.5 µmol/min/mg; Leptospira interrogans [Xu 2004]
- 2.5 µmol/min/mg (in the presence of Co2+); Leptospira interrogans [Ma 2008]
- 2.5 µmol/min/mg (with Co2+); Leptospira interrogans [Ma 2008]
- 2.53 µmol/min/mg (purified recombinant His6-tagged enzyme); Leptospira interrogans [Xu 2004]
- 2.87 µmol/min/mg (purified recombinant enzyme); Methanocaldococcus jannaschii [Howell 1999]
- 6.1 µmol/min/mg (in the presence of Mn2+ and Li+); Leptospira interrogans [Ma 2008]
- 6.1 µmol/min/mg (with Li+); Leptospira interrogans [Ma 2008]
- 6.2 µmol/min/mg (in the presence of Mn2+); Leptospira interrogans [Ma 2008]
- 6.2 µmol/min/mg (with Mn2+); Leptospira interrogans [Ma 2008]
- 6.5 µmol/min/mg (in the presence of Mn2+ and Na+); Leptospira interrogans [Ma 2008]
- 6.5 µmol/min/mg (with Na+); Leptospira interrogans [Ma 2008]
- 7.1 µmol/min/mg (in the presence of Mn2+); Leptospira interrogans [Ma 2008]
- 7.1 µmol/min/mg (with Mn2+); Leptospira interrogans [Ma 2008]
- 9 µmol/min/mg (in the presence of Mn2+ and NH4+); Leptospira interrogans [Ma 2008]
- 9 µmol/min/mg (with NH4+); Leptospira interrogans [Ma 2008]
- 9.4 µmol/min/mg (in the presence of Mn2+ and K+); Leptospira interrogans [Ma 2008]
- 9.4 µmol/min/mg (with K+); Leptospira interrogans [Ma 2008]

Function:
- metabolism (acetate assimilation via the citramalate cycle); Rhodospirillum rubrum [Berg 2009]
- metabolism (biosynthesis of isoleucine from the enzyme product citramalate ((2R)-2-hydroxy-2-methylbutanedioate)); Thermoanaerobacter sp. X514 [Feng 2009]
- metabolism (citramalate synthase acts in the alternative isoleucine synthesis pathway present in cyanobacteria, such as Cyanothece and Synechococcus. The pathway has been detected first in mostly anaerobic bacteria or archaea); Crocosphaera subtropica ATCC 51142 [Wu 2010]
- metabolism (first step in isoleucine biosynthesis); Leptospira interrogans [Zhang 2009]
- metabolism (isoleucin production via citramalate synthase throughout the growth cycle); Dehalococcoides mccartyi 195 [Tang 2009]
- metabolism (key enzyme in metabolic pathways for citramalate synthesis); Methanocaldococcus jannaschii [Parimi 2017]
- physiological function (synthesis of isoleucine from citramalate via condensation of acetyl-CoA and pyruvate catalysed by citramalate synthase, CimA); Crocosphaera subtropica ATCC 51142 [Wu 2010]
- physiological function (the organism exhibits an inactive pentose phosphate pathway and an alternate isoleucine biosynthesis pathway via the citramalate pathway that uses pyruvate and acetyl-CoA as precursors); Thermoanaerobacter sp. [Feng 2009]

Variants:
- D17A (LiCMS mutant, caused a 34fold increase in the Km for pyruvate, and a 315fold decrease in the kcat); Leptospira interrogans [Ma 2008]
- D17A (construct for kinetic and mutagenesis studies of LiCMS); Leptospira interrogans [Ma 2008]
- D17A (mutation of the active site); Leptospira interrogans [Ma 2008]
- D17N (LiCMS mutant, causes a 4.4fold increase in the Km for pyruvate, and a 480fold decrease in the kcat); Leptospira interrogans [Ma 2008]
- D17N (construct for kinetic and mutagenesis studies of LiCMS); Leptospira interrogans [Ma 2008]
- D17N (mutation of the active site); Leptospira interrogans [Ma 2008]
- D304A (LiCMS mutant, substantially weakens the binding of both acetyl-CoA and pyruvate and also decrease the kcat value); Leptospira interrogans [Ma 2008]
- D304A (mutation in the C-regional region of LiCMSN); Leptospira interrogans [Ma 2008]
- D404A (construct for kinetic and mutagenesis studies of LiCMS); Leptospira interrogans [Ma 2008]
- D431A (changes hydrophobic residues at inhibitor binding site, minor effect on Km for acetyl-CoA but moderate decrease of kcat in the absence of inhibitor isoleucine, severely decreased inhibition by isoleucine (increase of IC50 and Ki values)); Leptospira interrogans [Zhang 2009]
- D431A (has markedly increased IC50 and Ki values for isoleucine); Leptospira interrogans [Zhang 2009]
- E146D (LiCMS mutant, minor effects on the binding of acetyl-CoA, but can cause a decrease in the kcat by more than 400fold); Leptospira interrogans [Ma 2008]
- E146D (construct for kinetic and mutagenesis studies of LiCMS); Leptospira interrogans [Ma 2008]
- E146D (mutation of the active site); Leptospira interrogans [Ma 2008]
- E146Q (LiCMS mutant, minor effects on the binding of acetyl-CoA, but can cause a decrease in the kcat by more than 400fold); Leptospira interrogans [Ma 2008]
- E146Q (construct for kinetic and mutagenesis studies of LiCMS); Leptospira interrogans [Ma 2008]
- E146Q (mutation of the active site); Leptospira interrogans [Ma 2008]
- F83A (LiCMS mutant, results in a 5fold increase in the Km for acetyl-CoA and a 120fold decrease in the kcat); Leptospira interrogans [Ma 2008]
- F83A (construct for kinetic and mutagenesis studies of LiCMS); Leptospira interrogans [Ma 2008]
- F83A (mutation of the active site); Leptospira interrogans [Ma 2008]
- H302A/H302N (LiCMS mutant, disrupts the enzymatic activity of LiCMS); Leptospira interrogans [Ma 2008]
- H302A/H302N (construct for kinetic and mutagenesis studies of LiCMS); Leptospira interrogans [Ma 2008]
- H302A/H302N (mutation in the C-regional region of LiCMSN); Leptospira interrogans [Ma 2008]
- H400A/H408A (prevents Zn2+-binding and enables dimer instead of tetramer formation, no change in enzymatic activity or the inhibition by isoleucine); Leptospira interrogans [Zhang 2009]
- H400A/H408A mutant (exists purely as a dimer in solution. Is inhibited by isoleucine with comparable IC50 and Ki values as the wild-type enzyme, the double mutations have very little effects on the binding (Km) of acetyl-CoA and the kcat. Binding of isoleucine with the mutant does not affect the dimeric state of the enzyme); Leptospira interrogans [Zhang 2009]
- I458A (changes hydrophobic residues at inhibitor binding site, minor effect on Km for acetyl-CoA but moderate decrease of kcat in the absence of inhibitor isoleucine, no inhibition by isoleucine, no binding of isoleucine); Leptospira interrogans [Zhang 2009]
- I458A (inhibition by isoleucine is severely decreased. Lower Kcat/Km as the wild-type); Leptospira interrogans [Zhang 2009]
- I47V/D86G/H126Q/T204A (CimA3.5, mutant generated by directed evolution); Methanocaldococcus jannaschii [Atsumi 2008]
- I47V/D86G/H126Q/T204A (CimA3.5. 1-Propanol and 1-butanol production with CimA wild-type is 302 mg/l for 1-propanol and 18 mg/l for 1-butanol, production increased with CimA3.5 mutant 7.7fold for 1-propanol and 7.8fold for 1-butanol); Methanocaldococcus jannaschii [Atsumi 2008]
- I47V/E111K/E121V/H126Q/T204A/M250V (CimA3.8, mutant generated by directed evolution); Methanocaldococcus jannaschii [Atsumi 2008]
- I47V/E111K/E121V/H126Q/T204A/M250V (CimA3.8. 1-Propanol and 1-butanol production with CimA wild-type is 302 mg/l for 1-propanol and 18 mg/l for 1-butanol, production increased with CimA3.8 mutant 8.2fold for 1-propanol and 21.7fold for 1-butanol); Methanocaldococcus jannaschii [Atsumi 2008]
- I47V/E114V/H126Q/T204A/L238S (CimA3.7, mutant generated by directed evolution); Methanocaldococcus jannaschii [Atsumi 2008]
- I47V/E114V/H126Q/T204A/L238S (CimA3.7, shows higher activity at all temperatures tested relative to wild-type CimA, although the difference of the specific activity is larger at lower temperature, possibly because the mutant is screened at 30°C. 1-Propanol and 1-butanol production with CimA wild-type is 302 mg/l for 1-propanol and 18 mg/l for 1-butanol, production increased with CimA3.7 mutant 9.2fold for 1-propanol and 21.9fold for 1-butanol); Methanocaldococcus jannaschii [Atsumi 2008]
- I47V/H126Q/D141E/T204A/I286V/L327H (CimA3.4, mutant generated by directed evolution); Methanocaldococcus jannaschii [Atsumi 2008]
- I47V/H126Q/D141E/T204A/I286V/L327H (CimA3.4. 1-Propanol and 1-butanol production with CimA wild-type is 302 mg/l for 1-propanol and 18 mg/l for 1-butanol, production increased with CimA3.4 mutant 8.1fold for 1-propanol and 6.2fold for 1-butanol); Methanocaldococcus jannaschii [Atsumi 2008]
- I47V/H126Q/E183K/T204A/L253S (CimA3.2, mutant generated by directed evolution); Methanocaldococcus jannaschii [Atsumi 2008]
- I47V/H126Q/E183K/T204A/L253S (CimA3.2. 1-Propanol and 1-butanol production with CimA wild-type is 302 mg/l for 1-propanol and 18 mg/l for 1-butanol, production increased with CimA3.2 mutant 8.5fold for 1-propanol and 14.1fold for 1-butanol); Methanocaldococcus jannaschii [Atsumi 2008]
- I47V/H126Q/T204A (CimA2DELTA. 1-Propanol and 1-butanol production with CimA wild-type is 302 mg/l for 1-propanol and 18 mg/l for 1-butanol, production increased with CimA2DELTA mutant 8.0fold for 1-propanol and 5.9fold for 1-butanol); Methanocaldococcus jannaschii [Atsumi 2008]
- I47V/H126Q/T204A (CimA2delta, mutant generated by directed evolution); Methanocaldococcus jannaschii [Atsumi 2008]
- I47V/H126Q/T204A/D328V (CimA3.6, mutant generated by directed evolution); Methanocaldococcus jannaschii [Atsumi 2008]
- I47V/H126Q/T204A/D328V (CimA3.6. 1-Propanol and 1-butanol production with CimA wild-type is 302 mg/l for 1-propanol and 18 mg/l for 1-butanol, production increased with CimA3.6 mutant 7.8fold for 1-propanol and 8.0fold for 1-butanol); Methanocaldococcus jannaschii [Atsumi 2008]
- I47V/H126Q/T204A/K265R/F349C (CimA3.3, mutant generated by directed evolution); Methanocaldococcus jannaschii [Atsumi 2008]
- I47V/H126Q/T204A/K265R/F349C (CimA3.3. 1-Propanol and 1-butanol production with CimA wild-type is 302 mg/l for 1-propanol and 18 mg/l for 1-butanol, production increased with CimA3.3 mutant 7.9fold for 1-propanol and 6.9fold for 1-butanol); Methanocaldococcus jannaschii [Atsumi 2008]
- I47V/H126Q/T204A/V373STOP (CimA2, contains a frameshift mutation at bp 1117, creating a CimA variant missing the C-terminal domain from the 373rd residue. 1-Propanol and 1-butanol production with CimA wild-type is 302 mg/l for 1-propanol and 18 mg/l for 1-butanol, production increased with CimA2 mutant 3.9fold for 1-propanol and 4.3fold for 1-butanol); Methanocaldococcus jannaschii [Atsumi 2008]
- I47V/H126Q/T204A/V373STOP (CimA2, mutant generated by directed evolution); Methanocaldococcus jannaschii [Atsumi 2008]
- I47V/K435N/V441A (CimA1, leads to the highest 1-propanol production, and thus the largest 2-ketobutyrate pool and highest cimA activity. CimA1 mutant contains 3 amino acid substitutions (I47V, K435N, and V441A). 1-Propanol and 1-butanol production with CimA wild-type is 302 mg/l for 1-propanol and 18 mg/l for 1-butanol, production increased with CimA1 mutant 2.3fold for 1-propanol and 1.2fold for 1-butanol); Methanocaldococcus jannaschii [Atsumi 2008]
- I47V/K435N/V441A (CimA1, mutant generated by directed evolution); Methanocaldococcus jannaschii [Atsumi 2008]
- I47V/R53S/H126Q/T204A (CimA3.1, mutant generated by directed evolution); Methanocaldococcus jannaschii [Atsumi 2008]
- I47V/R53S/H126Q/T204A (CimA3.1. 1-Propanol and 1-butanol production with CimA wild-type is 302 mg/l for 1-propanol and 18 mg/l for 1-butanol, production increased with CimA3.1 mutant 8.2fold for 1-propanol and 20.7fold for 1-butanol); Methanocaldococcus jannaschii [Atsumi 2008]
- K32N/I47V/H126Q/T204A (CimA3.9, mutant generated by directed evolution); Methanocaldococcus jannaschii [Atsumi 2008]
- K32N/I47V/H126Q/T204A (CimA3.9. 1-Propanol and 1-butanol production with CimA wild-type is 302 mg/l for 1-propanol and 18 mg/l for 1-butanol, production increased with CimA3.9 mutant 8.1fold for 1-propanol and 11.0fold for 1-butanol); Methanocaldococcus jannaschii [Atsumi 2008]
- L104V (LiCMS mutant); Leptospira interrogans [Ma 2008]
- L104V (construct for kinetic and mutagenesis studies of LiCMS); Leptospira interrogans [Ma 2008]
- L104V (mutation of the substrate binding site); Leptospira interrogans [Ma 2008]
- L311A (LiCMS mutant, substantially weakens the binding of both acetyl-CoA and pyruvate and also decrease the kcat value); Leptospira interrogans [Ma 2008]
- L311A (construct for kinetic and mutagenesis studies of LiCMS); Leptospira interrogans [Ma 2008]
- L311A (mutation in the C-regional region of LiCMSN); Leptospira interrogans [Ma 2008]
- L451V (changes hydrophobic residues at inhibitor binding site, minor effect on Km for acetyl-CoA but moderate decrease of kcat in the absence of inhibitor isoleucine, severely decreased inhibition by isoleucine (increase of IC50 and Ki values)); Leptospira interrogans [Zhang 2009]
- L451V (inhibition by isoleucine is severely decreased); Leptospira interrogans [Zhang 2009]
- L81A (LiCMS mutant); Leptospira interrogans [Ma 2008]
- L81A (construct for kinetic and mutagenesis studies of LiCMS); Leptospira interrogans [Ma 2008]
- L81A (mutation of the substrate binding site); Leptospira interrogans [Ma 2008]
- L81V (LiCMS mutant); Leptospira interrogans [Ma 2008]
- L81V (construct for kinetic and mutagenesis studies of LiCMS); Leptospira interrogans [Ma 2008]
- L81V (mutation of the substrate binding site); Leptospira interrogans [Ma 2008]
- LiCMSN (truncation mutant, N-terminal catalytic domain of LiCMS. Although LiCMSN can bind both pyruvate and acetyl-CoA, it is enzymatically inactive. Binding affinities of LiCMSN for acetyl-CoA and pyruvate are decreased by approx. 5fold and 2.5fold respectively compared with those of the full-length enzyme); Leptospira interrogans [Ma 2008]
- LiCMSN1-330 (N-terminal catalytic domain used for crystallization experiments); Leptospira interrogans [Ma 2008]
- N310A (LiCMS mutant, has a much smaller effect on the binding of pyruvate and acetyl-CoA and on the enzymatic activity); Leptospira interrogans [Ma 2008]
- N310A (construct for kinetic and mutagenesis studies of LiCMS); Leptospira interrogans [Ma 2008]
- N310A (mutation in the C-regional region of LiCMSN); Leptospira interrogans [Ma 2008]
- P493A (changes hydrophobic residues at inhibitor binding site, minor effect on Km for acetyl-CoA but moderate decrease of kcat in the absence of inhibitor isoleucine, severely decreased inhibition by isoleucine (increase of IC50 and Ki values)); Leptospira interrogans [Zhang 2009]

References:
[Xu 2004] Xu, H.; Zhang, Y.; Guo, X.; Ren, S.; Staempfli, A.A.; Chiao, J.; Jiang, W.; Zhao, G. Isoleucine biosynthesis in Leptospira interrogans serotype lai strain 56601 proceeds via a threonine-independent pathway (2004), J. Bacteriol., 186, 5400-5409.
[Howell 1999] Howell, D.M.; Xu, H.; White, R.H. (R)-citramalate synthase in methanogenic archaea (1999), J. Bacteriol., 181, 331-333.
[Ma 2008] Ma, J.; Zhang, P.; Zhang, Z.; Zha, M.; Xu, H.; Zhao, G.; Ding, J. Molecular basis of the substrate specificity and the catalytic mechanism of citramalate synthase from Leptospira interrogans (2008), Biochem. J., 415, 45-56.
[Atsumi 2008] Atsumi, S.; Liao, J.C. Directed evolution of Methanococcus jannaschii citramalate synthase for biosynthesis of 1-propanol and 1-butanol by Escherichia coli (2008), Appl. Environ. Microbiol., 74, 7802-7808.
[Risso 2008] Risso, C.; Van Dien, S.J.; Orloff, A.; Lovley, D.R.; Coppi, M.V. Elucidation of an alternate isoleucine biosynthesis pathway in Geobacter sulfurreducens (2008), J. Bacteriol., 190, 2266-2274.
[Feng 2009] Feng, X.; Mouttaki, H.; Lin, L.; Huang, R.; Wu, B.; Hemme, C.L.; He, Z.; Zhang, B.; Hicks, L.M.; Xu, J.; Zhou, J.; Tang, Y.J. Characterization of the central metabolic pathways in Thermoanaerobacter sp. strain X514 via isotopomer-assisted metabolite analysis (2009), Appl. Environ. Microbiol., 75, 5001-5008.
[Zhang 2009] Zhang, P.; Ma, J.; Zhang, Z.; Zha, M.; Xu, H.; Zhao, G.; Ding, J. Molecular basis of the inhibitor selectivity and insights into the feedback inhibition mechanism of citramalate synthase from Leptospira interrogans (2009), Biochem. J., 421, 133-143.
[Tang 2009] Tang, Y.J.; Yi, S.; Zhuang, W.Q.; Zinder, S.H.; Keasling, J.D.; Alvarez-Cohen, L. Investigation of carbon metabolism in "Dehalococcoides ethenogenes" strain 195 by use of isotopomer and transcriptomic analyses (2009), J. Bacteriol., 191, 5224-5231.
[Berg 2009] Berg, I.; Ivanovsky, R. Enzymes of the citramalate cycle in Rhodospirillum rubrum (2009), Microbiology, 78, 16-24.
[Wu 2010] Wu, B.; Zhang, B.; Feng, X.; Rubens, J.; Huang, R.; Hicks, L.; Pakrasi, H.; Tang, Y. Alternative isoleucine synthesis pathway in cyanobacterial species (2010), Microbiology, 156, 596-602.
[Parimi 2017] Parimi, N.S.; Durie, I.A.; Wu, X.; Niyas, A.M.M.; Eiteman, M.A. Eliminating acetate formation improves citramalate production by metabolically engineered Escherichia coli (2017), Microb. Cell Fact., 16, 114 .